Reaction: [Reduced NADPH---hemoprotein reductase] + O2 + (2S)-naringenin = [Oxidized NADPH---hemoprotein reductase] + apigenin + 2 H2O
Not balanced or not checked.
Compounds:
- [Reduced NADPH---hemoprotein reductase] (MNXM728239; keggC:C03024)
- O2 (MNXM735438; chebi:15379), O2, charge 0, SMILES O=O
- (2S)-naringenin (MNXM738152; chebi:17846), C15H12O5, charge 0, SMILES O=C1C[C@@H](C2=CC=C(O)C=C2)OC2=CC(O)=CC(O)=C12
- [Oxidized NADPH---hemoprotein reductase] (MNXM729103; keggC:C03161)
- apigenin (MNXM879; chebi:58470), C15H9O5, charge -1, SMILES O=C1C=C(C2=CC=C(O)C=C2)OC2=C1C(O)=CC([O-])=C2
- H2O (WATER; mnx:WATER), H2O, charge 0, SMILES [H]O[H]

The same reaction in each source database:
- KEGG: Naringenin + [Reduced NADPH---hemoprotein reductase] + Oxygen <=> Apigenin + [Oxidized NADPH---hemoprotein reductase] + 2 H2O

Names: naringenin,[reduced NADPH---hemoprotein reductase]:oxygen oxidoreductase (apigenin-forming); flavone synthase II
EC numbers: 1.14.19.76 (flavone synthase II)
Source identifiers: KEGG R12278
MetaNetX MNXR163747
